# RJG-2051
Type: synthetic organic

Targets:
1. AKR1C3 [AKR1C3] (inhibitor, inhibition; pIC50 7.5; human; PMID 40277220)
2. AKR1C3 [AKR1C3] (inhibitor, inhibition, selective; pIC50 7.9; human; PMID 40277220)